2-deoxy-D-ribose 1-phosphate degradation in Edwardsiella ictaluri (strain 93-146)

Class: Carbohydrate degradation

Sub-pathway: D-glyceraldehyde 3-phosphate and acetaldehyde from 2-deoxy-alpha-D-ribose 1-phosphate
Step 1 of 2: Phosphopentomutase, gene deoB (NT01EI_0564), UniProt C5BHJ4, EC 5.4.2.7
  2-deoxy-alpha-D-ribose 1-phosphate = 2-deoxy-D-ribose 5-phosphate [RHEA:27658]
  alpha-D-ribose 1-phosphate = D-ribose 5-phosphate [RHEA:18793]
  Cofactors: Mn(2+)
  Location: Cytoplasm
  Function: Isomerase that catalyzes the conversion of deoxy-ribose 1-phosphate (dRib-1-P) and ribose 1-phosphate (Rib-1-P) to deoxy-ribose 5-phosphate (dRib-5-P) and ribose 5-phosphate (Rib-5-P), respectively.
  Evidence for the pathway: by sequence model
Step 2 of 2: Deoxyribose-phosphate aldolase, gene deoC (NT01EI_0562), UniProt C5BHJ2, EC 4.1.2.4
  2-deoxy-D-ribose 5-phosphate = D-glyceraldehyde 3-phosphate + acetaldehyde [RHEA:12821]
  Location: Cytoplasm
  Function: Catalyzes a reversible aldol reaction between acetaldehyde and D-glyceraldehyde 3-phosphate to generate 2-deoxy-D-ribose 5-phosphate.
  Evidence for the pathway: by sequence model
